Pathway figure: Examples of microbial electrosynthesis (cathodic electro-fermentation) based on direct EET (A and B) and shuttle-mediated EET (C, D, E, and F)
Paper: Microbial electro-fermentation for synthesis of chemicals and biofuels driven by bi-directional extracellular electron transfer. Ziying Gong, et al. Synth Syst Biotechnol. 2020 Dec;5(4):304-313. PMC7490822, F3

Caption: Examples of microbial electrosynthesis (cathodic electro-fermentation) based on direct EET (A and B) and shuttle-mediated EET (C, D, E, and F). (A) Electricity-driven metabolic shift of C. pasteurianum for butanol production from glucose and 1,3-propandiol production from glycerol . (B) 2,3-butanediol production in a hydrogenase-deficient S. oneidensis using native Mtr proteins and exogenous light-driven proton pump (proteorhodopsin) for NADH accumulation . (C) Different effects of neutral red (NR) and the barely studied redox mediator brilliant blue (BB) on the growth and product formation of C. pasteurianum grown on glycerol in a newly developed bioelectrochemical system . (D) Chiral alcohol (R)-1-phenylethanol production from acetophenone in engineered E. coli by using methyl viologen (MV) as mediator to achieve EET . (E) Hydrogen-driven microbial electrosynthesis from CO2 to acetate and methane in S. ovate and M. maripaludis via highly biocompatible transition-metal-based cathodes, respectively . (F) Formate dehydrogenase (FDH)-assisted electrosynthesis of (3-hydroxybutyrate) (PHB) in R. eutropha, which overexpressed the ribulose-1,5-bisphosphate carboxylase/oxygenase (Rubisco) . Formate reduced from CO2 and NR both served as the electron carriers to transfer electrons derived from cathodes into R. eutropha. PEM: proton exchange membrane; Rnf: a membrane-bound NADH:ferredoxin oxidoreductase; PEC: periplasmic electron carriers (FccA, CctA); OM: outer membrane; IM: inner membrane; LED: green light source; BBox: oxidized brilliant blue; BBred: reduced brilliant blue; NRox: oxidized neutral red; NRred: reduced neutral red; MVox: oxidized methyl viologen; MVred: reduced methyl viologen; LbADH: alcohol dehydrogenase from L. brevis; MtrA, STC and CymA: proteins of the electron transfer pathway in S. oneidensis MR-1.
